Glycolysis / Gluconeogenesis in Pseudomonas aeruginosa PAO1
Subsystem of Published model iMO1056, a genome-scale metabolic model of Pseudomonas aeruginosa PAO1. It holds 16 reactions and 19 genes.
The model file names no subsystems; reactions are grouped by the subsystem or pathway that their identifiers have in BiGG, VMH, KEGG or MetaCyc, so a group may be only a fragment of its pathway.

1. fructose-bisphosphate aldolase (FBA), EC 4.1.2.13
   D-Fructose 1,6-bisphosphate <-> Dihydroxyacetone phosphate + Glyceraldehyde 3-phosphate  (cytosol)
   Genes: fda

2. triose-phosphate isomerase (TPI), EC 5.3.1.1
   Dihydroxyacetone phosphate <-> Glyceraldehyde 3-phosphate  (cytosol)
   Genes: tpiA

3. glyceraldehyde-3-phosphate dehydrogenase (NAD) (GAPD), EC 1.2.1.12, 1.2.1.59
   Glyceraldehyde 3-phosphate + NAD+ + Phosphate <-> 3-Phospho-D-glyceroyl phosphate + H+ + NADH  (cytosol)
   Genes: gapA

4. phosphoglycerate kinase (PGK), EC 2.7.2.3
   3-Phospho-D-glyceroyl phosphate + ADP <-> 3-Phospho-D-glycerate + ATP  (cytosol)
   Genes: pgk

5. phosphoglycerate mutase (PGM), EC 5.4.2.1, 5.4.2.11, 5.4.2.12
   3-Phospho-D-glycerate <-> D-Glycerate 2-phosphate  (cytosol)
   Genes: pgm

6. enolase (ENO), EC 4.2.1.11
   D-Glycerate 2-phosphate <-> H2O + Phosphoenolpyruvate  (cytosol)
   Genes: eno

7. pyruvate kinase (PYK), EC 2.7.1.40
   ADP + H+ + Phosphoenolpyruvate -> ATP + Pyruvate  (cytosol)
   Genes: pykA or pykF

8. pyruvate dehydrogenase (PDH), EC 1.2.1, 1.2.1.51, 1.2.4.1
   CoA + NAD+ + Pyruvate -> Acetyl-CoA + CO2 + NADH  (cytosol)
   Genes: aceE and aceF and lpd3 and PA3417 and PA3416

9. phosphoenolpyruvate synthase (PPS), EC 2.7.9.2
   ATP + H2O + Pyruvate -> AMP + 2 H+ + Phosphoenolpyruvate + Phosphate  (cytosol)
   Genes: ppsA

10. fructose-bisphosphatase (FBP), EC 3.1.3.11
   D-Fructose 1,6-bisphosphate + H2O -> D-Fructose 6-phosphate + Phosphate  (cytosol)
   Genes: fbp

11. glucose-6-phosphate isomerase (PGI), EC 5.3.1.9
   D-Glucose 6-phosphate <-> D-Fructose 6-phosphate  (cytosol)
   Genes: pgi

12. Glucose-6-phosphate isomerase (G6PI2), EC 5.3.1.9
   beta-D-glucose 6-phosphate <-> beta-D-Fructose 6-phosphate  (cytosol)
   Genes: pgi

13. hexokinase (D-glucose:ATP) (HEX1), EC 2.7.1.1, 2.7.1.2
   ATP + D-Glucose -> ADP + D-Glucose 6-phosphate + H+  (cytosol)
   Genes: glk

14. glycogen phosphorylase (GLCP)
   Glycogen C6H10O5 + Phosphate -> D-Glucose 1-phosphate  (cytosol)
   Genes: glgP

15. glucose-1-phosphate adenylyltransferase (GLGC), EC 2.7.7.27
   ATP + D-Glucose 1-phosphate + H+ -> ADPglucose + Diphosphate  (cytosol)

16. glycogen synthase (ADPGlc) (GLCS1), EC 2.4.1.21
   ADPglucose -> ADP + Glycogen C6H10O5 + H+  (cytosol)
   Genes: PA2165